Protoporphyrin-IX biosynthesis in Thermodesulfovibrio yellowstonii (strain ATCC 51303 / DSM 11347 / YP87)

Class: Porphyrin-containing compound metabolism

Sub-pathway: 5-aminolevulinate from L-glutamyl-tRNA(Glu)
Step 1 of 2: Glutamyl-tRNA reductase, gene hemA (THEYE_A0716), UniProt B5YJZ3, EC 1.2.1.70
  (S)-4-amino-5-oxopentanoate + tRNA(Glu) + NADP(+) = L-glutamyl-tRNA(Glu) + NADPH + H(+) [RHEA:12344]
  Function: Catalyzes the NADPH-dependent reduction of glutamyl-tRNA(Glu) to glutamate 1-semialdehyde (GSA).
  Evidence for the pathway: by sequence model
Step 2 of 2: Glutamate-1-semialdehyde 2,1-aminomutase, gene hemL (THEYE_A0147), UniProt B5YHH6, EC 5.4.3.8
  (S)-4-amino-5-oxopentanoate = 5-aminolevulinate [RHEA:14265]
  Cofactors: pyridoxal 5'-phosphate
  Location: Cytoplasm
  Evidence for the pathway: by sequence model

Sub-pathway: coproporphyrinogen-III from 5-aminolevulinate
Step 4 of 4: Uroporphyrinogen decarboxylase, gene hemE (THEYE_A0806), UniProt B5YK82, EC 4.1.1.37
  uroporphyrinogen III + 4 H(+) = coproporphyrinogen III + 4 CO2 [RHEA:19865]
  Location: Cytoplasm
  Function: Catalyzes the decarboxylation of four acetate groups of uroporphyrinogen-III to yield coproporphyrinogen-III.
  Evidence for the pathway: by sequence model
